Reaction: 2 H(+) (MNXM1) + levobunolol (MNXM4145) + NADPH (MNXM738702) = dihydrobunolol (MNXM4144) + NADP(+) (MNXM5)
Mass and charge balanced.

The same reaction in each source database:
- KEGG: (+/-)-5-[(tert-Butylamino)-2'-hydroxypropoxy]-1,2,3,4-tetrahydro-1-naphthol + NADP+ <=> (+/-)-5-[(tert-Butylamino)-2'-hydroxypropoxy]-3,4-dihydro-1(2H)-naphthalenone + NADPH + H+
- MetaCyc: (+-)-5-[(tert-butylamino)-2'-hydroxypropoxy]-1,2,3,4-tetrahydro-1-naphthol + NADP+ = (+-)-5-[(tert-butylamino)-2'-hydroxypropoxy]-3,4-dihydro-1(2H)-naphthalenone + NADPH + H+
- Rhea: dihydrobunolol + NADP(+) = bunolol + NADPH + H(+)
- ModelSEED: NADP + (+/-)-Dihydrobunolol = NADPH + H+ + (+/-)-Bunolol
- ModelSEED: NADP + (+/-)-Dihydrobunolol = NADPH + H+ + (-)-Bunolol
- ModelSEED: NADP + (+-)-5-[(tert-butylamino)-2'-hydroxypropoxy]-1,2,3,4-tetrahydro-1-naphthol = NADPH + H+ + (+-)-5-[(tert-butylamino)-2'-hydroxypropoxy]-3,4-dihydro-1(2H)-naphthalenone

Names: (+/-)-5-[(tert-butylamino)-2'-hydroxypropoxyl]-1,2,3,4-tetrahydro-1-naphthol:NADP+ oxidoreductase; (+/-)-5-[(tert-Butylamino)-2'-hydroxypropoxyl]-1,2,3,4-tetrahydro-1-naphthol:NADP+ oxidoreductase; (+/-)-5-[(tert-Butylamino)-2'-hydroxypropoxyl]-1,2,3,4-tetrahydro-1-; R04623; naphthol:NADP+ oxidoreductase; dihydrobunolol dehydrogenase; ((+/-))-5-[(tert-butylamino)-2'-hydroxypropoxy]-1,2,3,4-tetrahydro-1-naphthol:NADP+ oxidoreductase; DIHYDROBUNOLOL-DEHYDROGENASE-RXN.c; bunolol reductase
EC numbers: 1.1.1.160 (dihydrobunolol dehydrogenase)
Source identifiers: KEGG R04623, MetaCyc DIHYDROBUNOLOL-DEHYDROGENASE-RXN, Rhea 15925, ModelSEED rxn03169, ModelSEED rxn15482, ModelSEED rxn19486
MetaNetX MNXR109008
